EBV BPLF1 to TLR2/4-NFKB signaling pathway
KEGG network element N00467, Homo sapiens
Type: Pathogen

## Definition
BPLF1 -| IKK

## Steps
1) BPLF1 inhibits IKK (CHUK+IKBKB+IKBKG).

## Perturbants
* K22972 (BPLF1)  BPLF1; EBV large tegment protein deneddylase

## Genes
* CHUK; conserved helix-loop-helix ubiquitous kinase (GeneID 1147)
* IKBKB; inhibitor of nuclear factor kappa B kinase subunit beta (GeneID 3551)
* IKBKG; inhibitor of nuclear factor kappa B kinase subunit gamma (GeneID 8517)

## Network maps
* Epstein-Barr virus (EBV) (nt06165)

## Pathways
* Epstein-Barr virus infection (hsa05169)

## Diseases
* Burkitt lymphoma (H00008)
* Hodgkin lymphoma (H00007)
* Nasopharyngeal cancer (H00054)

## References
* van Gent M et al. Epstein-Barr virus large tegument protein BPLF1 contributes to innate immune evasion through interference with toll-like receptor signaling. PLoS Pathog 10:e1003960 (2014) PMID:24586164
